# Fe(3+) dicitrate transport protein fecA (fecA, b4291, UniProt P13036); also called Iron(III) dicitrate transport protein fecA

Organism: Escherichia coli K-12 MG1655
Location: Cell outer membrane
General function: Involved in receptor activity
Specific function: FecA is the outer membrane receptor protein in the Fe(3+) dicitrate transport system

## Metabolites
Fe(III)dicitrate; Hydrogen ion

## Gene Ontology
Component: cell part; membrane; outer membrane
Function: binding; cation binding; cation transmembrane transporter activity; di-, tri-valent inorganic cation transmembrane transporter activity; inorganic cation transmembrane transporter activity; ion binding; ion transmembrane transporter activity; iron ion binding; iron ion transmembrane transporter activity; metal ion binding; molecular transducer activity; receptor activity; siderophore-iron transmembrane transporter activity; signal transducer activity; substrate-specific transmembrane transporter activity; transition metal ion binding; transmembrane transporter activity; transporter activity
Process: establishment of localization; siderophore transport; transport

## References
PMID 9278503, PMID 7610040, PMID 16738553, PMID 2836368, PMID 2651410, PMID 2254251